Malonyl-CoA biosynthesis in Maricaulis maris (strain MCS10) (Caulobacter maris)

Class: Lipid metabolism

Sub-pathway: malonyl-CoA from acetyl-CoA
Step 1 of 1: Acetyl-coenzyme A carboxylase carboxyl transferase subunit beta, gene accD (Mmar10_0089), UniProt Q0ATK2, EC 2.1.3.15
  N(6)-carboxybiotinyl-L-lysyl-[protein] + acetyl-CoA = N(6)-biotinyl-L-lysyl-[protein] + malonyl-CoA [RHEA:54728]
  Location: Cytoplasm
  Evidence for the pathway: by sequence model
